On the nutritional and therapeutic effects of ketone body d-Beta-hydroxybutyrate
On the nutritional and therapeutic effects of ketone body d-β-hydroxybutyrate. Aliya Yao, et al. Appl Microbiol Biotechnol. 2021;105(16-17):6229-6243. PMC8377336, F3

Mechanism of actions of d-3HB in the mitochondria and downstream signaling pathways on the cellular level. d-3HB serves as (A) an alternative energy fuel by replenishing acetyl-CoA via an independent pathway irrespective of glucose, or (B) an endogenous signaling molecule with functions on HDAC, NLRP3 inflammasome, and Gi/o-protein-coupled receptors (i.e., FFAR3 and GPR109A), which lead to a range of downstream effects including inhibition of inflammation and lipolysis, reducing oxidative stress, alleviating atherosclerosis and epigenetic changes (e.g., lysine β-hydroxybutyrylation on histones which regulate genes in the starvation-responsive metabolic pathway). Abbreviations in figure: PDC, pyruvate dehydrogenase complex; AcAc, acetoacetate; HDACs, histone deacetylases; NLRP3, nod-like receptor pyrin-domain containing protein 3; FFAR3, free fatty acid receptor 3; GPR109A, G-protein-coupled receptor 109A; Kbhb, lysine β-hydroxybutyrylation. Figure produced as original artwork

Candidate Homo sapiens genes, from OCR of the figure and alias matching: PDC, AN, FFAR3, NLRP3
